Equation: L-valine + NADP(+) + H2O = 3-methyl-2-oxobutanoate + NH4(+) + NADPH + H(+)
Participants:
- L-valine [L-valine zwitterion]: CHEBI:57762; formula C5H11NO2, charge 0; SMILES CC(C)[C@H]([NH3+])C(=O)[O-]
- NADP(+) [NADP(3−)]: CHEBI:58349; formula C21H25N7O17P3, charge -3; SMILES NC(=O)c1ccc[n+]([C@@H]2O[C@H](COP(=O)([O-])OP(=O)([O-])OC[C@H]3O[C@@H](n4cnc5c(N)ncnc54)[C@H](OP(=O)([O-])[O-])[C@@H]3O)[C@@H](O)[C@H]2O)c1
- H2O [water]: CHEBI:15377; formula H2O, charge 0; SMILES O
- 3-methyl-2-oxobutanoate: CHEBI:11851; formula C5H7O3, charge -1; SMILES CC(C)C(=O)C(=O)[O-]
- NH4(+) [ammonium]: CHEBI:28938; formula H4N, charge 1; SMILES [NH4+]
- NADPH [NADPH(4−)]: CHEBI:57783; formula C21H26N7O17P3, charge -4; SMILES NC(=O)C1=CN([C@@H]2O[C@H](COP(=O)([O-])OP(=O)([O-])OC[C@H]3O[C@@H](n4cnc5c(N)ncnc54)[C@H](OP(=O)([O-])[O-])[C@@H]3O)[C@@H](O)[C@H]2O)C=CC1
- H(+) [hydron]: CHEBI:15378; formula H, charge 1; SMILES [H+]
Reaction SMILES (left to right): CC(C)[C@H]([NH3+])C(=O)[O-].NC(=O)C1=CC=C[N+]([C@@H]2O[C@H](COP(=O)([O-])OP(=O)([O-])OC[C@H]3O[C@@H](N4C=NC5=C4N=CN=C5N)[C@H](OP(=O)([O-])[O-])[C@@H]3O)[C@@H](O)[C@H]2O)=C1.[H]O[H]>>CC(C)C(=O)C(=O)[O-].[H][N+]([H])([H])[H].NC(=O)C1=CN([C@@H]2O[C@H](COP(=O)([O-])OP(=O)([O-])OC[C@H]3O[C@@H](N4C=NC5=C4N=CN=C5N)[C@H](OP(=O)([O-])[O-])[C@@H]3O)[C@@H](O)[C@H]2O)C=CC1.[H+]
Status: approved, chemically balanced.
Specific form of: a secondary alkyl amine + NADP(+) + H2O = a ketone + NH4(+) + NADPH + H(+) (RHEA:74179)

Literature: PMID:4385962, PMID:4389825, PMID:6005410

Enzyme classification: EC 1.4.1.8, valine dehydrogenase (NADP(+))
Gene Ontology function: GO:0050391 L-valine dehydrogenase (NADP+) activity
Cross-references: MetaCyc VALINE-DEHYDROGENASE-NADP%252b-RXN; KEGG R01212
Rhea entry RHEA:11156.
